Ribose-phosphate pyrophosphokinase 4 (PRS4, YBL068W, UniProt P38063); also called Phosphoribosyl pyrophosphate synthase 4

Organism: Saccharomyces cerevisiae S288C
EC: 2.7.6.1
Location: Cytoplasm
General function: Involved in magnesium ion binding
Specific function: 5-phosphoribose 1-diphosphate synthase involved in nucleotide, histidine, and tryptophan biosynthesis. Active in heteromultimeric complexes with other 5-phosphoribose 1- diphosphate synthases (PRS2, PRS3, PRS4 and PRS5)

Reactions:
D-Ribose 5-phosphate + Adenosine triphosphate => Adenosine monophosphate + hydron + Phosphoribosyl pyrophosphate
Adenosine triphosphate + alpha-D-ribose 5-phosphate <=> Adenosine monophosphate + hydron + Phosphoribosyl pyrophosphate

Pathways:
Histidine Biosynthesis (PW002418); Pentose phosphate pathway (ec00030); Purine metabolism (ec00230)

Metabolites:
Adenosine monophosphate; Adenosine triphosphate; D-Ribose 5-phosphate; Phosphoribosyl pyrophosphate; alpha-D-ribose 5-phosphate; hydron

Gene Ontology:
Function: transferase activity, transferring phosphorus-containing groups; diphosphotransferase activity; ribose phosphate diphosphokinase activity; binding; ion binding; cation binding; metal ion binding; catalytic activity; transferase activity; magnesium ion binding
Process: nucleoside monophosphate metabolic process; nitrogen compound metabolic process; nucleoside monophosphate biosynthetic process; cellular nitrogen compound metabolic process; nucleotide biosynthetic process; nucleobase, nucleoside, nucleotide and nucleic acid metabolic process; nucleobase, nucleoside and nucleotide metabolic process; nucleoside phosphate metabolic process; ribonucleoside monophosphate biosynthetic process; nucleotide metabolic process; biosynthetic process; nucleoside metabolic process; metabolic process; cellular biosynthetic process

References:
PMID 15280369, PMID 7813418, PMID 10212224, PMID 12748633, PMID 14562095, PMID 14562106